MNXR134577: reaction in the MetaNetX namespace

Reaction: CO2 + styrene = 3-Isochromanone
Mass and charge balanced.
Compounds:
- CO2 (MNXM13; chebi:16526), CO2, charge 0, SMILES O=C=O
- styrene (MNXM732935; chebi:27452), C8H8, charge 0, SMILES C=CC1=CC=CC=C1
- 3-Isochromanone (MNXM3846; keggC:C07728), C9H8O2, charge 0, SMILES O=C1CC2=C(C=CC=C2)CO1

The same reaction in each source database:
- ModelSEED rxn03828: CO2 + Styrene = 3-Isochromanone
